Curated chemical-gene interactions, Comparative Toxicogenomics Database
Organism: Equus caballus

Interactions in context:
- BCHE protein results in increased hydrolysis of the compound (PMID 4631366)

Compound: butyrylcholine (MeSH C017100)
